Extraction Techniques and Analytical Methods for Isolation and Characterization of Lignans
Extraction Techniques and Analytical Methods for Isolation and Characterization of Lignans. Andrzej Patyra, et al. Plants (Basel). 2022 Sep;11(17):2323. PMC9460740, F1

Biosynthetic pathway of major lignans reconstructed from the published records [,,,,,,,,]. DP (dirigent protein), PSS (piperitol/sesamin Synthase), PLR (pinoresinol/lariciresinol reductase), CPR1 (cytochrome P450 oxidoreductase 1), SID (secoisolariciresinol dehydrogenase), MMT (matairesinol O-methyltransferase).
